Curated lipid reactions of one Arabidopsis thaliana enzyme (SwissLipids):

1. H2O + 1-hexadecanoyl-2-(9Z,12Z-octadecadienoyl)-sn-glycero-3-phosphocholine => 2-(9Z,12Z-octadecadienoyl)-sn-glycero-3-phosphocholine + hexadecanoate + H+ (RHEA:40972)

Together, these records describe DAD1 (Phospholipase A(1) DAD1, chloroplastic, Q948R1), Arabidopsis thaliana.